A compound

Properties:
  Formula: C9H4O6
  Exact mass: 208.0008
  Mol weight: 208.1245

Reactions:
  this compound + H2O <=> Stipitatate + CO2 (R03739, EC 4.1.1.60)

This compound is Stipitatonate.
KEGG compound C02080

Cross-references:
  CAS: 606-39-3
  PubChem: 5166
  ChEBI: 16445
  3DMET: B00386
  NIKKAJI: J838.842C
